benzoyl-CoA degradation III (anaerobic)

Source: MetaCyc pathway diagram

Identifier: P321-PWY

Processes:
1. 2 ATP + benzoyl-CoA + 2 a reduced ferredoxin [iron-sulfur] cluster + 2 H2O <=> cyclohex-1,5-diene-1-carbonyl-CoA + 2 phosphate + 2 ADP + 2 an oxidized ferredoxin [iron-sulfur] cluster
   catalysed by: benzoyl-CoA reductase (BadE, BadF, BadD, BadG); cyclohex-1-ene-1-carbonyl-CoA dehydrogenase; benzoyl-CoA reductase (BcrC, BcrB, BcrA, BcrD)
2. cyclohex-1,5-diene-1-carbonyl-CoA + a reduced electron-transfer flavoprotein => H+ + an oxidized electron-transfer flavoprotein + cyclohex-1-ene-1-carbonyl-CoA
   catalysed by: cyclohex-1-ene-1-carbonyl-CoA dehydrogenase
3. H2O + cyclohex-1-ene-1-carbonyl-CoA => 2-hydroxy-cyclohexane-1-carbonyl-CoA
   catalysed by: BadK
4. 2-hydroxy-cyclohexane-1-carbonyl-CoA + NAD+ => H+ + 2-ketocyclohexane-1-carbonyl-CoA + NADH
   catalysed by: BadH
5. H2O + 2-ketocyclohexane-1-carbonyl-CoA => H+ + pimeloyl-CoA
   catalysed by: BadI
6. NAD+ + pimeloyl-CoA => H+ + 6-carboxyhex-2-enoyl-CoA + NADH
7. 6-carboxyhex-2-enoyl-CoA + H2O => 3-hydroxypimeloyl-CoA
8. 3-hydroxypimeloyl-CoA + NAD+ => NADH + H+ + 3-oxopimeloyl-CoA
9. coenzyme A + 3-oxopimeloyl-CoA => acetyl-CoA + glutaryl-CoA
